Rod cGMP-specific 3',5'-cyclic phosphodiesterase subunit beta (gene PDE6B, UniProt P35913, HMDBP00634, locus 4p16.3); also called GMP-PDE beta

Organism: Homo sapiens
Type: enzyme
EC: 3.1.4.35
Location: Lipid-anchor; Membrane
General function: Involved in catalytic activity
Specific function: This protein participates in processes of transmission and amplification of the visual signal. Necessary for the formation of a functional phosphodiesterase holoenzyme.
Domains: PDEase_I (PF00233), GAF (PF01590)

Reactions:
Guanosine 3',5'-cyclic phosphate + Water = Guanosine monophosphate (experimental data)
Cyclic GMP + Water = Guanosine monophosphate (experimental data; R01234)

Associated metabolites:
Cyclic GMP; Guanosine monophosphate; Water

Pathways:
Phototransduction (map04744); Purine metabolism (map00230)

Gene Ontology:
Biological process: metabolic process; retina development in camera-type eye; visual perception; signal transduction; blood coagulation; cytosolic calcium ion homeostasis; phototransduction, visible light; detection of light stimulus; GMP metabolic process
Cellular component: membrane; cytosol
Function: phosphoric diester hydrolase activity; cyclic-nucleotide phosphodiesterase activity; 3',5'-cyclic-nucleotide phosphodiesterase activity; phosphoric ester hydrolase activity; hydrolase activity; hydrolase activity, acting on ester bonds; catalytic activity
Molecular function: 3',5'-cyclic-nucleotide phosphodiesterase activity; metal ion binding; 3',5'-cyclic-GMP phosphodiesterase activity
Process: biological regulation; regulation of biological process; regulation of cellular process; signal transduction

References:
PMID 15815621, PMID 15489334, PMID 1720239, PMID 1338685, PMID 1322354, PMID 8394243, PMID 8075643, PMID 7951329, PMID 8768262, PMID 8394174, PMID 8595886, PMID 8698075, PMID 8557257, PMID 8956055, PMID 9543643